Operon: sspG to yurS operon
Species: Bacillus subtilis 168
Database: SubtiWiki

Genes in order:
1. sspG (BSU_32640): small acid-soluble spore protein (minor)
2. yurS (BSU_32650): sporulation protein

Activated by: gerE
Sigma factor: sigK
